Phosphatidylethanolamine biosynthesis in Burkholderia pseudomallei (strain 668)

Class: Phospholipid metabolism

Sub-pathway: phosphatidylethanolamine from CDP-diacylglycerol
Step 2 of 2: Phosphatidylserine decarboxylase proenzyme, gene psd (BURPS668_1277), UniProt A3N7K5, EC 4.1.1.65
  a 1,2-diacyl-sn-glycero-3-phospho-L-serine + H(+) = a 1,2-diacyl-sn-glycero-3-phosphoethanolamine + CO2 [RHEA:20828]
  Cofactors: pyruvate
  Location: Cell membrane; Peripheral membrane protein
  Function: Catalyzes the formation of phosphatidylethanolamine (PtdEtn) from phosphatidylserine (PtdSer).
  Evidence for the pathway: by sequence model
